Reaction: pikromycin [side 1] + H(+) [side 2] + ADP [side 2] + phosphate [side 2] = pikromycin [side 2] + ATP [side 2] + H2O [side 2]
Mass and charge balanced. Transport between compartments.

The same reaction in each source database:
- ModelSEED: H2O [inside] + ATP [inside] + Pikromycin [inside] = ADP [inside] + Phosphate [inside] + H+ [inside] + Pikromycin [outside]

Names: xenobiotic-transporting ATPase; 3.6.3.44-RXN.ce.metaexp.CPD-13835_CPD-13835; ATP phosphohydrolase (steroid-exporting); ATP phosphohydrolase (xenobiotic-exporting); MDR protein; P-glycoprotein; PDR protein; multidrug-resistance protein; pleiotropic-drug-resistance protein; steroid-transporting ATPase
EC numbers: 3.6.3.44 (Transferred entry: 7.6.2.2)
Source identifiers: ModelSEED rxn18775
MetaNetX MNXR175078
